Ub chain link binding specificity of Ub-binding domain proteins
Organism: Saccharomyces cerevisiae S288C
Type: Gene Ontology causal activity model
Gene products: CUE5, DOA1, DSK2, ENT1, ENT2, NPL4, RAD23, SHP1, VPS27

Activities:
1. K48-linked polyubiquitin modification-dependent protein binding, enabled by RAD23 [direct assay: PMID 28525741]
2. K48-linked polyubiquitin modification-dependent protein binding, enabled by DSK2 [direct assay: PMID 28525741]
3. K48-linked polyubiquitin modification-dependent protein binding, enabled by NPL4 [direct assay: PMID 28525741]
4. K48-linked polyubiquitin modification-dependent protein binding, enabled by SHP1 [direct assay: PMID 28525741]
5. K48-linked polyubiquitin modification-dependent protein binding, enabled by DOA1 [direct assay: PMID 28525741]
6. K63-linked polyubiquitin modification-dependent protein binding, enabled by ENT1 [direct assay: PMID 28525741]
7. K48-linked polyubiquitin modification-dependent protein binding, enabled by ENT2 [direct assay: PMID 28525741]
8. K63-linked polyubiquitin modification-dependent protein binding, enabled by ENT2 [direct assay: PMID 28525741]
9. K48-linked polyubiquitin modification-dependent protein binding, enabled by CUE5 [direct assay: PMID 28525741]
10. K63-linked polyubiquitin modification-dependent protein binding, enabled by CUE5 [direct assay: PMID 28525741]
11. K63-linked polyubiquitin modification-dependent protein binding, enabled by VPS27 [direct assay: PMID 28525741]
12. K48-linked polyubiquitin modification-dependent protein binding, enabled by VPS27 [direct assay: PMID 28525741]